Organism: Homo sapiens
Category: Metabolite Pathway / Drug Action

Compounds and other labels in the diagram
Sumatriptan

Pathway: Sumatriptan Drug Metabolism Action Pathway (SMP0143113, PW144781)